Reaction: pheophorbide-a hydrolase (decarboxylating)
KEGG reaction R08974

[Equation]
Pheophorbide a + H2O <=> Pyropheophorbide a + Methanol + CO2

[Compounds]
- H2O (C00001, H2O)
- CO2 (C00011, CO2)
- Methanol (C00132, CH4O)
- Pheophorbide a (C18021, C35H36N4O5)
- Pyropheophorbide a (C18064, C33H34N4O3)

[Substrate-product pairs]
- Methanol / Pheophorbide a (RC00461)
- Pheophorbide a / Pyropheophorbide a (RC02390)

[Pathways]
- Porphyrin metabolism (map00860)
- Biosynthesis of secondary metabolites (map01110)

[Enzymes]
- pheophorbidase (EC 3.1.1.82)

[Orthologs]
- pheophorbidase (PPD, MES16, K13544): Arabidopsis MES16

[Comment]
- two-step reaction (see R08975+R08976)

[Cross-references]
- RHEA: 32486
